ornithine lipid ester-linked acyl 2-hydroxylase
Rhea reaction RHEA:55756

Enzyme classification: EC 1.14.11.58, ornithine lipid ester-linked acyl 2-hydroxylase
Equation: an N(2)-[(3R)-3-(2-saturated-acyloxy)acyl]-L-ornithine lipid + 2-oxoglutarate + O2 = a 2-hydroxyornithine lipid + succinate + CO2
Left side:
- an N(2)-[(3R)-3-(2-saturated-acyloxy)acyl]-L-ornithine lipid [N2-[(3R)-3-(2-saturated-acyloxy)acyl]-L-ornithine zwitterion]: CHEBI:138473; formula C10H16N2O5R2, charge 0; SMILES *CC(=O)O[C@H](*)CC(=O)N[C@@H](CCC[NH3+])C(=O)[O-]
- 2-oxoglutarate [2-oxoglutarate(2−)]: CHEBI:16810; formula C5H4O5, charge -2; SMILES O=C([O-])CCC(=O)C(=O)[O-]
- O2 [dioxygen]: CHEBI:15379; formula O2, charge 0; SMILES O=O
Right side:
- a 2-hydroxyornithine lipid [N2-[(3R)-3-(2-hydroxyacyloxy)acyl]-L-ornithine zwitterion]: CHEBI:139171; formula C10H16N2O6R2, charge 0; SMILES *C(O)C(=O)O[C@H](*)CC(=O)N[C@@H](CCC[NH3+])C(=O)[O-]
- succinate [succinate(2−)]: CHEBI:30031; formula C4H4O4, charge -2; SMILES O=C([O-])CCC(=O)[O-]
- CO2 [carbon dioxide]: CHEBI:16526; formula CO2, charge 0; SMILES O=C=O
Reaction SMILES (left to right): *CC(=O)O[C@H](*)CC(=O)N[C@@H](CCC[NH3+])C(=O)[O-].O=C([O-])CCC(=O)C(=O)[O-].O=O>>*C(O)C(=O)O[C@H](*)CC(=O)N[C@@H](CCC[NH3+])C(=O)[O-].O=C([O-])CCC(=O)[O-].O=C=O
Status: approved, chemically balanced.
Cross-references: MetaCyc RXN-18677; KEGG R11948

Enzymes curated in Swiss-Prot (1 proteins, 1 organisms):
- Rhizobium tropici: olsC, Ornithine lipid ester-linked acyl 2-hydroxylase (Q4VFY5; physiological direction left-to-right; experimental; PMID:21205018)

Literature: PMID:16353552, PMID:21205018
